IL18
Organism: Homo sapiens
Protein name: Interleukin-18

Receptors in cell-cell communication lists:
1. IL18R1 (Interleukin-18 receptor 1): listed by Baccin 2019 (via LIANA), CellTalkDB, ConnectomeDB2025, EMBRACE (via LIANA), Guide to Pharmacology (via LIANA), HPMR (via LIANA), Kirouac 2010 (via LIANA), LRdb, NicheNet v1, NicheNet v2, OmniPath ligrecextra, Pavlicev 2017, Qiao 2014, Ramilowski 2015, Raredon 2019, connectomeDB2020, iTALK; secreted ligand; literature supported; stimulation; cytokine; Interleukins; PMID 9325300, 15760905, 25500532, 12096920, 11046021, 9792649, 25261253
2. IL18RAP (Interleukin-18 receptor accessory protein): listed by Baccin 2019 (via LIANA), CellTalkDB, ConnectomeDB2025, EMBRACE (via LIANA), Guide to Pharmacology (via LIANA), LRdb, NicheNet v1, NicheNet v2, OmniPath ligrecextra, Pavlicev 2017, Qiao 2014, Ramilowski 2015, connectomeDB2020, iTALK; secreted ligand; literature supported; stimulation; cytokine; PMID 9792649, 25500532
3. IL1RAPL1 (Interleukin-1 receptor accessory protein-like 1): listed by Baccin 2019 (via LIANA), CellTalkDB, Cellinker (via LIANA), EMBRACE (via LIANA), HPMR (via LIANA), LIANA consensus, LRdb, NicheNet v1, NicheNet v2, OmniPath ligrecextra, Ramilowski 2015, Raredon 2019, connectomeDB2020, iTALK; secreted ligand; literature supported; stimulation; cytokine; Interleukins; PMID 9325300, 11046021
4. IL1RL2 (Interleukin-1 receptor-like 2): listed by Baccin 2019 (via LIANA), CellTalkDB, Cellinker (via LIANA), EMBRACE (via LIANA), LIANA consensus, LRdb, NicheNet v1, NicheNet v2, OmniPath ligrecextra, Ramilowski 2015, iTALK; literature supported; predicted; cytokine; PMID 9325300
5. IL18R1+IL18RAP: listed by CellChatDB (via LIANA), CellChatDB v2, CellPhoneDB v5, Cellinker (via LIANA), ICELLNET (via LIANA), ICELLNET v2, LIANA consensus, OmniPath ligrecextra; IL1 signalling; secreted signaling; KEGG: hsa04060; Signaling by Interleukin; ligand-receptor; Cytokine: IL1 family; PMID 20959797, 24332029, 9792649, 14528293, 9325300
6. CD48 (CD48 antigen): listed by CellTalkDB, ConnectomeDB2025, EMBRACE (via LIANA), LRdb, OmniPath ligrecextra, Ramilowski 2015, iTALK; putative; cytokine; PMID 15760905
7. IL18BP (Interleukin-18-binding protein): listed by CellTalkDB, LIANA consensus, LRdb, OmniPath ligrecextra; PMID 24115947, 11907126, 10023777, 10655506, 18203261, 12381835, 35398099, 11278524, 10094485
8. IL18+IL18R1+IL18RAP: listed by CellPhoneDB (via LIANA), LIANA consensus, OmniPath ligrecextra
9. IL36R: listed by Qiao 2014